STAT5A (signal transducer and activator of transcription 5A)
Homo sapiens, PhosphoSitePlus regulatory sites

Protein type: DNA-binding; Motility/polarity/chemotaxis; Oncoprotein; Transcription factor
UniProt: P42229

Modified sites with a known effect (4):
- T92 O-GlcNAc: IKLGHYAtQLQKTYD | domain STAT_int | function: molecular association, regulation | process: transcription, induced | protein binding: CBP (induced) | PMID 14597631
- Y694 phosphorylation: LAKAVDGyVKPQIKQ | function: activity, induced; molecular association, regulation; intracellular localization | process: carcinogenesis, induced; carcinogenesis, altered; carcinogenesis, inhibited; cell growth, inhibited; apoptosis, induced; transcription, induced; signaling pathway regulation; transcription, altered; cell differentiation, induced; cell growth, induced; apoptosis, inhibited; transcription, inhibited; cell growth, altered | protein binding: STAT5A (disrupted) | other binding: DNA (disrupted) | PMID 15459012; 17726024; 18250158; 19088846; 21716071; 25885255; 31697835; 31932645; 32699415; 34021045; 34188118; 35075244; 35154579; 36053753; 36460969; 38347540
- S726 phosphorylation: TYMDQAPsPAVCPQA | function: intracellular localization | process: carcinogenesis, induced; cell growth, induced; apoptosis, inhibited; transcription, altered | PMID 21716071; 34188118; 36342456
- S780 phosphorylation: DSLDSRLsPPAGLFT | function: molecular association, regulation; intracellular localization | process: carcinogenesis, induced; carcinogenesis, inhibited; cell growth, inhibited; apoptosis, induced; transcription, altered; transcription, inhibited | protein binding: ERK1 (disrupted) | PMID 10194762; 31932645; 34188118
